Ortholog: mucin-16
KEGG ortholog K16145
Symbol: MUC16, CA125

[Functional classification]
  KEGG Orthology (KO) > Brite Hierarchies > Protein families: genetic information processing > Membrane trafficking
  Membrane trafficking > Others > Mucins > Membrane bound mucins

[Genes in model organisms]
  Homo sapiens (human): MUC16
  Mus musculus (house mouse): Muc16
  Rattus norvegicus (rat): Muc16

[References]
  Bafna S et al. Membrane-bound mucins: the mechanistic basis for alterations in the growth and survival of cancer cells. Oncogene 29:2893-904 (2010) PMID:20348949
